The DOXP biosynthetic pathway for IPP and DMAPP
Structure and synthesis of polyisoprenoids used in N-glycosylation across the three domains of life. Meredith B. Jones, et al. Biochim Biophys Acta. ;1790(6):485-494. PMC2755495, Fig 3

The DOXP biosynthetic pathway for IPP and DMAPP. Glyceraldehyde and pyruvate are used to synthesize IPP and DMAPP with DOXP as an intermediate. For a review of the DOXP pathway with chemical structures see [].
